Traditional Chinese medicine for colorectal cancer treatment: potential targets and mechanisms of action
Traditional Chinese medicine for colorectal cancer treatment: potential targets and mechanisms of action. Jin-Fang Chen, et al. Chin Med. 2023;18:14. PMC9923939, F4

The active compounds of TCM and the Chinese herb formula act on the Wnt/β-catenin signaling pathway. WCA Weichang’an, ZJW Zuo Jin Wan, PNS Pai-Nong-San. The figure was created by Figdraw (https://www.figdraw.com/static/index.html#/)

Candidate Homo sapiens genes, from OCR of the figure and alias matching: BAMBI, APC, CTNNB1, CCND1, MMP7
Candidate Mus musculus genes, from OCR of the figure and alias matching: Bambi, Apc, Ctnnb1, Myc, Ccnd1, Mmp7
